Organism: Herminiimonas arsenicoxydans

Sub-pathway: pyridoxine 5'-phosphate from D-erythrose 4-phosphate
Step 3 of 5: Phosphoserine aminotransferase, gene serC (HEAR2580), UniProt A4G865, EC 2.6.1.52
  O-phospho-L-serine + 2-oxoglutarate = 3-phosphooxypyruvate + L-glutamate [RHEA:14329]
  4-(phosphooxy)-L-threonine + 2-oxoglutarate = (R)-3-hydroxy-2-oxo-4-phosphooxybutanoate + L-glutamate [RHEA:16573]
  Cofactors: pyridoxal 5'-phosphate
  Location: Cytoplasm
  Evidence for the pathway: by sequence model
Step 4 of 5: 4-hydroxythreonine-4-phosphate dehydrogenase, gene pdxA (HEAR0368), UniProt A4G255, EC 1.1.1.262
  4-(phosphooxy)-L-threonine + NAD(+) = 3-amino-2-oxopropyl phosphate + CO2 + NADH [RHEA:32275]
  Cofactors: Zn(2+), Mg(2+), Co(2+)
  Location: Cytoplasm
  Function: Catalyzes the NAD(P)-dependent oxidation of 4-(phosphooxy)-L-threonine (HTP) into 2-amino-3-oxo-4-(phosphooxy)butyric acid which spontaneously decarboxylates to form 3-amino-2-oxopropyl phosphate (AHAP).
  Evidence for the pathway: by sequence model

Pathway: pyridoxine 5'-phosphate biosynthesis (cofactor biosynthesis) in Herminiimonas arsenicoxydans.
